S100P (S100 calcium binding protein P)
Signalling relations curated in SPIKE. Organism: Homo sapiens.

- Interacts with: S100A1 (IP) [PMID 16189514]; EZR (IP) [PMID 16189514]; MYH9 (Y2H) [PMID 17145710]; CACYBP (IP) [PMID 16189514]